SynGO synapse annotation of Ptpro
Organism: Mus musculus
Type: Gene Ontology causal activity model
Rationale: Overexpression of PTPRO increases the synapse density in cultured hippocampal neurons. KD of PTPRO by shRNA decreases the glutamatergic and GABAergic synaptic strength.. Experimental description: Materials and Methods Neuronal culture and artificial synapse formation Cultured neurons were obtained from C57BL/6J mouse hippocampal cells. Threr is no information about the species for PTPRO expressing plasmid.
Gene products: Ptpro

Annotated activities:
1. activity of Ptpro [RNAi, cell-based assay, confocal microscopy, over expression analysis, patch-clamp recording: PMID 28871037]
   part of: regulation of synapse organization (occurs in GABA-ergic synapse (part of hippocampal formation)) [PMID 28871037]
2. activity of Ptpro [RNAi, cell-based assay, confocal microscopy, over expression analysis, patch-clamp recording: PMID 28871037]
   part of: regulation of synapse organization (occurs in glutamatergic synapse (part of hippocampal formation)) [PMID 28871037]